Organism: Homo sapiens

Regulation collected from pathway and interaction resources:
- PRKCB (Protein kinase C beta type) activates [this gene product] [HPRD, PhosphoPoint, PhosphoSite, SIGNOR, iPTMnet; PMID 16111671]
- TRIM28 (Transcription intermediary factor 1-beta) regulates transcription of [this gene product] [PAZAR; PMID 17542650]
- Phosphorylation at Thr198 by PRKCB [PhosphoSite]
- Phosphorylation at Thr283 by PRKCB [PhosphoSite, SIGNOR; PMID 16111671]
- Phosphorylation at Thr332 by PRKCB [PhosphoSite]
- Phosphorylation at Thr333 by PRKCB [PhosphoSite]
- Phosphorylation at Thr417 by PRKCB [PhosphoSite, SIGNOR; PMID 16111671]
- Phosphorylation at Thr418 by PRKCB [PhosphoSite, SIGNOR; PMID 16111671]
- Binding partners, no direction known: DVL3 [HuRI, IntAct; PMID 25416956, 32296183]; FXR2 [HuRI, IntAct; PMID 25416956, 32296183]; KCTD9 [HuRI, IntAct; PMID 25416956, 32296183]; TRIM32 [HuRI, IntAct; PMID 25416956, 32296183]; ZBTB43 [HuRI, IntAct; PMID 25416956, 32296183]

Intercellular roles and location: intracellular, transmembrane, transmembrane predicted

Target: SYT6
Identifier: Q5T7P8
Protein name: Synaptotagmin-6